Ro 41-1049
Oryctolagus cuniculus, Comparative Toxicogenomics Database, MeSH C063456

Interactions in context:
- Ro 41-1049 inhibits the reaction [Tyramine results in increased activity of MAPK3 protein] (PMID 17561096)
- Ro 41-1049 inhibits the reaction [Tyramine results in increased activity of SMPD3 protein] (PMID 17561096)
